XKR6: innate immunity interactions
Curated in InnateDB. Organism: Homo sapiens.

- XKR6 interacts with ELAVL1 (physical association; XKR6 rna). anti bait coimmunoprecipitation, epithelial cell, cervical cancer cell line, PMID 19322201